Pathway figure: Excess levels of cytoplasmic TDP-43 lead to mitochondrial penetration of TDP-43 which may trigger mtDNA release with ensuing activation of the cGAS/STING immune sensor
Paper: TDP-43 triggers immune response via mitochondrial DNA release. Sunny Kumar, et al. Cell Res. 2021 Apr;31(4):379-380. PMC8115506, F1
Possible Homo sapiens genes, matched automatically to the figure's text: IRF3, TNF, CGAS, TBK1, F2

Caption: Activation of this pathway induces pathogenic NF-κB and IFN signaling.
